Platycodon grandiflorum exosome-like nanoparticles: the material basis of fresh platycodon grandiflorum optimality and its mechanism in regulating acute lung injury
Platycodon grandiflorum exosome-like nanoparticles: the material basis of fresh platycodon grandiflorum optimality and its mechanism in regulating acute lung injury. Jingmin Fu, et al. J Nanobiotechnology. 2025;23(NA). PMC11969861, F12

Relationship diagram of metabolic pathways for the pharmacological mechanisms of PGLNs
